iSB619: Riboflavin Metabolism
Organism: Staphylococcus aureus subsp. aureus N315
7 reactions and 4 genes.

reaction | equation | compartment | EC | gene rule | PMID
5-amino-6-(5-phosphoribosylamino)uracil reductase | 5-Amino-6-(5'-phosphoribosylamino)uracil + H+ + Nicotinamide adenine dinucleotide phosphate - reduced -> 5-Amino-6-(5'-phosphoribitylamino)uracil + Nicotinamide adenine dinucleotide phosphate | cytosol | 1.1.1.193 | SA_RS08950 and SA_RS08940 | -
Pyrimidine phosphatase | 5-Amino-6-(5'-phosphoribitylamino)uracil + H2O -> 4-(1-D-Ribitylamino)-5-aminouracil + Phosphate | cytosol | 3.1.3.104, 3.1.3.- | SA_RS08950 and SA_RS08940 | -
Riboflavin synthase | 4-(1-D-Ribitylamino)-5-aminouracil + 3,4-dihydroxy-2-butanone 4-phosphate -> 6,7-Dimethyl-8-(1-D-ribityl)lumazine + 2 H2O + Phosphate | cytosol | 2.5.1.9, 2.5.1.78 | SA_RS08950 | -
Riboflavin synthase | 2 6,7-Dimethyl-8-(1-D-ribityl)lumazine -> 4-(1-D-Ribitylamino)-5-aminouracil + Riboflavin | cytosol | 2.5.1.9 | SA_RS08940 | -
Riboflavin kinase | ATP + Riboflavin -> ADP + FMN + H+ | cytosol | 2.7.1.26 | SA_RS06310 | -
FMN adenylyltransferase | ATP + FMN + H+ -> Flavin adenine dinucleotide oxidized + Diphosphate | cytosol | 2.7.7.2 | SA_RS06310 | -
GTP cyclohydrolase II | GTP + 3 H2O -> 2 5 Diamino 6 hydroxy 4 5 phosphoribosylamino pyrimidine + Formate + 2 H+ + Diphosphate | cytosol | - | SA_RS08945 | -